Complex: BCL2-CALM1-FKBP38 complex
Species: Homo sapiens
Database: CORUM
Description: Association between Bcl-2 and the active site of Ca2+/calmodulin/FKBP38 regulates Bcl-2 function and thereby participates in the promotion of apoptosis in neuronal tissues.
Functions: calcium ion binding; apoptotic process; enzyme regulator activity; regulation of programmed cell death; regulation of catalytic activity
Drugs: Venetoclax spares platelets but retains the ability to promote apoptosis in malignant cells dependent on BCL-2. Venetoclax competes with pro-apoptotic BH3 motifs for BCL-2 binding, releasing pro-apoptotic proteins and allowing apoptosis in cells primed for death. It is among the first approved small molecule cancer therapeutics that directly blocks a protein-protein interaction (PMID: 31160589).
Cell line: human SH-SY5Y neuroblastoma cells
Purification: coimmunoprecipitation; far western blotting
Reference: PMID 15990872

Subunits (3):
- BCL2 (BCL2 apoptosis regulator): Apoptosis regulator Bcl-2
- CALM1 (calmodulin 1): Calmodulin-1
- FKBP8 (FKBP prolyl isomerase 8): Peptidyl-prolyl cis-trans isomerase FKBP8
